SEC22A
Organism: Homo sapiens
Identifier: Q96IW7
Protein name: Vesicle-trafficking protein SEC22a

Regulation collected from pathway and interaction resources:
Binding partners, no direction known: DTX2 [HuRI, IntAct; PMID 21516116, 25416956, 32296183]; EDA [HuRI, IntAct; PMID 25416956, 31515488, 32296183]; ERLIN1 [HuRI, IntAct; PMID 25416956, 32296183]; FATE1 [HuRI, IntAct; PMID 25416956, 32296183]; MSR1 [HuRI, IntAct; PMID 25416956, 31515488, 32296183]; SFTPC [HuRI, IntAct; PMID 25416956, 32296183]; STX4 [HuRI, IntAct; PMID 25416956, 32296183]; TMEM79 [HuRI, IntAct; PMID 25416956, 31515488, 32296183]

Intercellular roles and location: intracellular, transmembrane